A compound

Properties
Formula: C27H22Cl2N4
Exact mass: 472.1222
Mol weight: 473.39

The compound described above: Clofazimine
KEGG compound C06915

Comment
Same as: D00278

Cross-references
CAS: 2030-63-9
PubChem: 9132
ChEBI: 3749
J-GLOBAL: J9.543E
